# Ceramide synthase 2 (gene CERS2, UniProt Q96G23, HMDBP11630); also called CerS2, LAG1 longevity assurance homolog 2, SP260, Tumor metastasis-suppressor gene 1 protein

Organism: Homo sapiens
EC: 2.3.1.24, 2.3.1.297
Specific function: Suppresses the growth of cancer cells. May be involved in sphingolipid synthesis.

## Reactions
Acyl-CoA+Sphingosine = Coenzyme A+N-Acylsphingosine (experimental data; R01496)
Acyl-CoA+Sphinganine = Coenzyme A+Dihydroceramide (experimental data; R06517)

## Associated metabolites
Sphingosine; Coenzyme A; Sphinganine

## Pathways
sphingolipid metabolism

## Gene Ontology
Biological process: sphingolipid biosynthetic process; ceramide biosynthetic process; phospholipid metabolic process; small molecule metabolic process
Cellular component: nuclear membrane; endoplasmic reticulum membrane; integral to membrane
Molecular function: sequence-specific DNA binding transcription factor activity; sequence-specific DNA binding; sphingosine N-acyltransferase activity